Phortress
organism not stated, Comparative Toxicogenomics Database, MeSH C492651

Interactions in context:
- CYP1A1 protein affects the metabolism of and results in increased activity of Phortress (PMID 15377855)
